MNXR105846: Y+LAT2 Utilized transport

Reaction: L-histidine [side 1] + Na(+) [side 2] + L-methionine [side 2] = L-histidine [side 2] + Na(+) [side 1] + L-methionine [side 1]
Mass and charge balanced. Transport between compartments.

The same reaction in each source database:
- BiGG r1935 (Y+LAT2 Utilized transport): L-Methionine [cytosol] + Sodium [cytosol] + L-Histidine [extracellular] = L-Histidine [cytosol] + L-Methionine [extracellular] + Sodium [extracellular]
- VMH r1935: Sodium [extracellular] + L-histidine [cytosol] + L-methionine [extracellular] => Sodium [cytosol] + L-methionine [cytosol] + L-histidine [extracellular]
